Pathway figure: Signaling Mechanisms by Which Natural Compounds Mitigate Tumor Drug Resistance
Paper: Natural bioactive molecules and chemotherapeutics synergism for enhanced cancer therapy. Mehrdad Hashemi, et al. Nutr Metab (Lond). 2026;23(NA). PMC13023180, F5
Automatic matches of the figure's words to Homo sapiens gene names (unchecked): PTEN, EGR1, FAS, NOTCH1, MGMT, EGFR

Caption: Signaling Mechanisms by Which Natural Compounds Mitigate Tumor Drug Resistance. This schematic illustrates molecular pathways involved in cancer drug resistance and how natural compounds modulate them to restore therapeutic sensitivity. Key mechanisms depicted include: Efflux Pump Regulation: Shows P-glycoprotein’s role in resistance to doxorubicin, paclitaxel, vincristine, and anthracyclines, and how glabratephrin, schisandrin B, and caffeic acid influence drug affinity or inhibit efflux. Signaling Pathway Modulation: Several pathways such as ERK, Akt, PI3K/AKT, NF-κB, and EGFR are shown to be involved in drug resistance (e.g., gemcitabine, docetaxel, tamoxifen, trastuzumab). Natural compounds like ginkgolide B, apigenin, matrine, quercetin, isorhamnetin, EGCG, formononetin, and gambogic acid are depicted as modulators of these pathways, affecting sensitivity to various chemotherapeutics or targeting specific resistant cell types (e.g., EGFR-T790M mutated cancer cells). DNA Damage Response and Repair: The involvement of MGMT in temozolomide resistance through DNA repair mechanisms is illustrated, along with the influence of lipoic acid. Apoptosis and Cell Cycle Regulation: The role of Caspase-3, PTEN, Egr-1, FAS, and Notch1 in therapy resistance and tumor progression is highlighted, with compounds like juglone, TPA, and Pin1 modulators impacting these processes. EMT: The pathway involving MHP-1 and TGF-β leading to EMT and topiramate resistance is also included. The figure was created in Adobe Illustrator
